Mechanistic proposal by Budzelaar and co-workers, featuring OTf– attack at C2 followed by reductive elimination and deprotonation to yield the final product
Gold Is Not
Palladium: Linear Selectivity in Gold-Catalyzed
Heck-Type Arylation via an Allylic Deprotonation–Coupling (ADC)
Mechanism. Kaveh Farshadfar, et al. Inorg Chem. 2025 Oct 29;64(44). PMC12606697, F5

(a) Mechanistic proposal by Budzelaar and co-workers, featuring OTf– attack at C2 followed by reductive elimination and deprotonation to yield the final product. (b) DFT-computed energy profile for the Budzelaar mechanism, showing a high energy barrier for the reductive elimination step. (c) Benchmark results validating that this mechanism is energetically less favorable than the ADC pathway. The relative free energies are given in kcal/mol
